Organism: Desulfitobacterium hafniense (strain DSM 10664 / DCB-2)

Sub-pathway: N-acetyl-alpha-D-glucosamine 1-phosphate from alpha-D-glucosamine 6-phosphate (route II)
Step 2 of 2: Bifunctional protein GlmU, gene glmU (Dhaf_0091), UniProt B8FY55, EC 2.7.7.23, 2.3.1.157
  alpha-D-glucosamine 1-phosphate + acetyl-CoA = N-acetyl-alpha-D-glucosamine 1-phosphate + CoA + H(+) [RHEA:13725]
  N-acetyl-alpha-D-glucosamine 1-phosphate + UTP + H(+) = UDP-N-acetyl-alpha-D-glucosamine + diphosphate [RHEA:13509]
  Cofactors: Mg(2+)
  Location: Cytoplasm
  Evidence for the pathway: by sequence model

Sub-pathway: UDP-N-acetyl-alpha-D-glucosamine from N-acetyl-alpha-D-glucosamine 1-phosphate
Step 1 of 1: Bifunctional protein GlmU, gene glmU (Dhaf_0091), UniProt B8FY55, EC 2.7.7.23, 2.3.1.157
  alpha-D-glucosamine 1-phosphate + acetyl-CoA = N-acetyl-alpha-D-glucosamine 1-phosphate + CoA + H(+) [RHEA:13725]
  N-acetyl-alpha-D-glucosamine 1-phosphate + UTP + H(+) = UDP-N-acetyl-alpha-D-glucosamine + diphosphate [RHEA:13509]
  Cofactors: Mg(2+)
  Location: Cytoplasm
  Evidence for the pathway: by sequence model

Pathway: UDP-N-acetyl-alpha-D-glucosamine biosynthesis (nucleotide-sugar biosynthesis) in Desulfitobacterium hafniense (strain DSM 10664 / DCB-2).
